Organism: Borrelia turicatae (strain 91E135)

Sub-pathway: deamido-NAD(+) from nicotinate D-ribonucleotide
Step 1 of 1: Probable nicotinate-nucleotide adenylyltransferase, gene nadD (BT0782), UniProt A1R0K5, EC 2.7.7.18
  nicotinate beta-D-ribonucleotide + ATP + H(+) = deamido-NAD(+) + diphosphate [RHEA:22860]
  Evidence for the pathway: by sequence model

Pathway: NAD(+) biosynthesis (cofactor biosynthesis) in Borrelia turicatae (strain 91E135).
